Linezolid
Rattus norvegicus, Comparative Toxicogenomics Database, MeSH D000069349

Linezolid results in decreased expression of mRNA:
- Alas2, Camkv, Cdc25b, Cfap77, Cib2, Crym, Csad, Dars2, Hba-a2, Hbb-b1, Igg-2a, Kifc1, Mki67, Mlc1, Phlda3, Prcp, Prtg, Slc22a8, Stac3, Trip13, Zfyve19 (PMID 21296123)

Effects on cell and tissue processes:
- Linezolid promotes the reaction [Tyramine results in increased positive regulation of systemic arterial blood pressure], in Cardiovascular System (PMID 33913699)
